Arginine Consumption by the Intestinal Parasite Giardia intestinalis Reduces Proliferation of Intestinal Epithelial Cells
Arginine Consumption by the Intestinal Parasite Giardia intestinalis Reduces Proliferation of Intestinal Epithelial Cells. Britta Stadelmann, et al. PLoS One. 2012;7(9):e45325. PMC3446895, Figure 5

An overview of the intestinal epithelial lining is given in B, with a villus and a crypt being depicted. Proliferating cells in the crypts migrate towards the tip of the villus, undergoing differentiation, and are shed at the tip of the villus after cell death. Giardia trophozoites sit all along the epithelial surface (with exception of the Paneth cells that are most down in the crypts) . A trophozoite attached to an IEC is shown in A. Dotted lines indicate molelcules released by the trophozoite. Arginine is actively taken up by the parasite and converted into CO2, NH3 and ornithine along the dihydrolase pathway, indicated by the enzymes ADI (arginine deiminase), OCT (ornithine carbamoyl transferase) and CK (carbamate kinase). Ornithine is released via an arginine-ornithine antiporter, blocks the cationic amino acid transporters (CAT) of IECs and thereby uptake of arginine. In addition, arginine is degraded extracellular by ADI and OCT released from Giardia upon interaction. All this leads to reduced arginine availability within the host IEC. As shown within this study, the consequences are reduced polyamine levels in IECs that result in cell cycle arrest via upregulation of cell cycle block genes (GADD45A, BTG3). This reduced cell proliferation in the crypts could lower intestinal cell turnover and reduce cell differentiation along the villus-axis, allowing the parasite to live in a more stable environment. The reduced arginine availability in IECs also leads to decreased production of the antimicrobial agent nitric oxide (NO) via nitric oxide synthases (NOS) in all cells of the intestinal epithelial lining.

Automatic matches of the figure's words to Homo sapiens gene names (unchecked): CAT, BTG3, GADD45A
